Drug group: Benidipine
KEGG drug group DG00327

Class
  Cardiovascular agent
  DG01575  Calcium channel blocker
  DG01496  Calcium channel L type blocker
  DG03231  Antihypertensive
  DG01928  Dihydropyridine calcium channel blocker
  Metabolizing enzyme substrate
  DG01633  CYP3A/CYP3A4 substrate
  DG02913  CYP3A4 substrate

Members
  D07509  Benidipine (INN)
  D02045  Benidipine hydrochloride (JP19)  <JP>

Comment
  ATC code: C08CA15
